Caption: Working models for homosynaptic versus heterosynaptic gating of LTP in postsynaptic neurons. A, NMDAR-operated homosynaptic gating model (). Left, Key components of the LTP gating pathway. During LTP induction, Ca2+ enters through NMDARs and binds to CaM, resulting in the activation of CaM-stimulated adenylyl cyclases [AC (1 and 8)]. Adenylyl cyclases stimulate the production of cAMP, which in turn activates PKA. PKA then phosphorylates I-1 to reduce the activity of PP1, which regulates the phosphorylation of CaMKII. Right, This gating (blue) occurs transiently during LTP induction within the activated synapse, is most effective to permit LTP induced by certain patterns of synaptic stimulation that activate protein phosphatases (red arrow), and represents an activity-dependent homosynaptic gate for LTP. B, DA receptor-operated heterosynaptic gating model (this study). Left, Schematic of intracellular DA signaling pathways and their coupling to the CaMKII/PP1 switch for LTP induction. DA stimulates D2 receptors and elevates postsynaptic PP1 activity, presumably through inhibition of the cAMP/PKA-dependent signaling, activation of the Ca2+-dependent PP2B/calcineurin signaling, other unidentified pathways (?), or combinations of the above. Excessive activation of PP1 may lock CaMKII at a stable, dephosphorylated state refractory to activation by NMDARs during LTP induction (). Stimulation of D1-class receptors can, in principle, activate the cAMP/PKA pathway and suppress PP1 activity. This heterosynaptic gating may occur at a dendritic spine harboring D1 and D2 DA receptors and receiving dopaminergic input (right). Although significantly less represented in spines, D2 receptors dominate spine D1 receptors in the regulation of PP1 activity under hyperdopaminergic conditions. This scheme provides a powerful, constitutive control of LTP by background DA tone and may influence LTP regardless of induction protocols. We note that these models represent simplified schemes, because other intracellular signaling processes in postsynaptic neurons, impairments to NMDARs, and presynaptic mechanisms may also contribute to hyperdopaminergic impairments of LTP.
Paper: Hyperdopaminergic Tone Erodes Prefrontal Long-Term Potential via a D2 Receptor-Operated Protein Phosphatase Gate. Tai-Xiang Xu, et al. J Neurosci. 2009 Nov 11;29(45):14086-14099. PMC2818669, Figure 10
Pathway figure: Working models for homosynaptic versus heterosynaptic gating of LTP in postsynaptic neurons
